glycine degradation (creatine biosynthesis)

Organism: Mus musculus
Source: MouseCyc (gene list; steps from MetaCyc)

Reactions in order:
1. L-arginine + glycine => L-ornithine + guanidinoacetate (EC 2.1.4.1; GLYCINE-AMIDINOTRANSFERASE-RXN)
2. S-adenosyl-L-methionine + guanidinoacetate => H+ + S-adenosyl-L-homocysteine + creatine (EC 2.1.1.2; GUANIDINOACETATE-N-METHYLTRANSFERASE-RXN)

Genes (2): Gatm, Gamt

Identifier: GLYCGREAT-PWY
Synonyms: glycine degradation II; glycine degradation
Pathway class: Glycine Degradation; Amide, Amidine, Amine, and Polyamine Biosynthesis
Expected taxonomic range: Vertebrata
Key reactions: guanidinoacetate methyltransferase; L-arginine:glycine amidinotransferase
